MNXR202482: 3'-dehydrocarminate lyase (kermesate-forming)

Reaction: 3'-dehydrocarminate (MNXM1377780) + H(+) (MNXM1) = 1,5-anhydro-D-erythro-hex-1-en-3-ulose (MNXM1379459) + kermesate (MNXM527659)
Mass and charge balanced.
EC numbers: 4.1.99.28 (3'-dehydrocarminate deglycosidase)

The same reaction in each source database:
- KEGG R13184 (3'-dehydrocarminate lyase (kermesate-forming)): 3'-Dehydrocarminate <=> 1,5-Anhydro-D-erythro-hex-1-en-3-ulose + Kermesate
- MetaCyc RXN-23266: 3'-dehydrocarminate => 1,5-anhydro-D-erythro-hex-1-en-3-ulose + kermesate
- Rhea 76567: 3'-dehydrocarminate + H(+) = kermesate + 1,5-anhydro-D-erythro-hex-1-en-3-ulose
